Aminooxyacetic Acid
Mus musculus, Comparative Toxicogenomics Database, MeSH D000625

Interactions in context:
- [Aminooxyacetic Acid co-treated with Xylitol] results in increased expression of G6PC1 mRNA (PMID 31974165)
- dipicolinic acid inhibits the reaction [[GLUD1 protein co-treated with Ketoglutaric Acids co-treated with NADP co-treated with Aminooxyacetic Acid] affects the reaction [Carbon Tetrachloride affects the abundance of Ammonia]] (PMID 26639393)
- [GLUD1 protein co-treated with Ketoglutaric Acids co-treated with NADP co-treated with Aminooxyacetic Acid] affects the reaction [Carbon Tetrachloride affects the abundance of Ammonia] (PMID 26639393)
- [Aminooxyacetic Acid co-treated with Xylitol] results in increased expression of GPD2 mRNA (PMID 31974165)
- [GPD2 mutant form co-treated with Aminooxyacetic Acid] inhibits the reaction [Glucose results in increased secretion of INS1 protein] (PMID 10199125, 10464266)
- [Potassium Chloride co-treated with Diazoxide] inhibits the reaction [[GPD2 mutant form co-treated with Aminooxyacetic Acid] inhibits the reaction [Glucose results in increased secretion of INS1 protein]] (PMID 10464266)
- [Aminooxyacetic Acid co-treated with Xylitol] results in increased expression of MLXIPL mRNA alternative form (PMID 31974165)

Effects on cell and tissue processes:
- Aminooxyacetic Acid affects the reaction [Ketoglutaric Acids promotes the reaction [Carbon Tetrachloride results in increased glutamate biosynthetic process]], in Plasma (PMID 26639393)
- [Aminooxyacetic Acid co-treated with Xylitol] results in increased glycerol-3-phosphate metabolic process, in Liver, Hepatocytes, Cells, Cultured (PMID 31974165)
- [[Aminooxyacetic Acid co-treated with Xylitol] results in increased glycerol-3-phosphate metabolic process] which results in increased abundance of alpha-glycerophosphoric acid, in Liver, Hepatocytes, Cells, Cultured (PMID 31974165)
- Aminooxyacetic Acid inhibits the reaction [Dinitrophenols inhibits the reaction [Dihydroxyacetone results in increased glycerol-3-phosphate metabolic process]], in Liver, Hepatocytes, Cells, Cultured (PMID 31974165)
- Aminooxyacetic Acid inhibits the reaction [Dinitrophenols inhibits the reaction [[Dihydroxyacetone results in increased glycerol-3-phosphate metabolic process] which results in increased abundance of alpha-glycerophosphoric acid]], in Liver, Hepatocytes, Cells, Cultured (PMID 31974165)
- Aminooxyacetic Acid inhibits the reaction [Dinitrophenols inhibits the reaction [[Glucose co-treated with Ethanol] results in increased glycerol-3-phosphate metabolic process]], in Liver, Hepatocytes, Cells, Cultured (PMID 31974165)
- Aminooxyacetic Acid inhibits the reaction [Dinitrophenols inhibits the reaction [[[Glucose co-treated with Ethanol] results in increased glycerol-3-phosphate metabolic process] which results in increased abundance of alpha-glycerophosphoric acid]], in Liver, Hepatocytes, Cells, Cultured (PMID 31974165)
- Aminooxyacetic Acid inhibits the reaction [Dinitrophenols inhibits the reaction [Glucose results in increased glycerol-3-phosphate metabolic process]], in Liver, Hepatocytes, Cells, Cultured (PMID 31974165)
- Aminooxyacetic Acid inhibits the reaction [Dinitrophenols inhibits the reaction [[Glucose results in increased glycerol-3-phosphate metabolic process] which results in increased abundance of alpha-glycerophosphoric acid]], in Liver, Hepatocytes, Cells, Cultured (PMID 31974165)
- Aminooxyacetic Acid inhibits the reaction [Metformin inhibits the reaction [Dihydroxyacetone results in increased glycerol-3-phosphate metabolic process]], in Liver, Hepatocytes, Cells, Cultured (PMID 31974165)
- Aminooxyacetic Acid inhibits the reaction [Metformin inhibits the reaction [[Dihydroxyacetone results in increased glycerol-3-phosphate metabolic process] which results in increased abundance of alpha-glycerophosphoric acid]], in Liver, Hepatocytes, Cells, Cultured (PMID 31974165)
- Aminooxyacetic Acid inhibits the reaction [Metformin inhibits the reaction [[Glucose co-treated with Ethanol] results in increased glycerol-3-phosphate metabolic process]], in Liver, Hepatocytes, Cells, Cultured (PMID 31974165)
- Aminooxyacetic Acid inhibits the reaction [Metformin inhibits the reaction [[[Glucose co-treated with Ethanol] results in increased glycerol-3-phosphate metabolic process] which results in increased abundance of alpha-glycerophosphoric acid]], in Liver, Hepatocytes, Cells, Cultured (PMID 31974165)
- Aminooxyacetic Acid inhibits the reaction [Metformin inhibits the reaction [Glucose results in increased glycerol-3-phosphate metabolic process]], in Liver, Hepatocytes, Cells, Cultured (PMID 31974165)
- Aminooxyacetic Acid inhibits the reaction [Metformin inhibits the reaction [[Glucose results in increased glycerol-3-phosphate metabolic process] which results in increased abundance of alpha-glycerophosphoric acid]], in Liver, Hepatocytes, Cells, Cultured (PMID 31974165)
- Aminooxyacetic Acid promotes the reaction [Dihydroxyacetone results in increased glycerol-3-phosphate metabolic process], in Liver, Hepatocytes, Cells, Cultured (PMID 31974165)
- Aminooxyacetic Acid promotes the reaction [[Dihydroxyacetone results in increased glycerol-3-phosphate metabolic process] which results in increased abundance of alpha-glycerophosphoric acid], in Liver, Hepatocytes, Cells, Cultured (PMID 31974165)
- Aminooxyacetic Acid promotes the reaction [[Glucose co-treated with Ethanol] results in increased glycerol-3-phosphate metabolic process], in Liver, Hepatocytes, Cells, Cultured (PMID 31974165)
- Aminooxyacetic Acid promotes the reaction [[[Glucose co-treated with Ethanol] results in increased glycerol-3-phosphate metabolic process] which results in increased abundance of alpha-glycerophosphoric acid], in Liver, Hepatocytes, Cells, Cultured (PMID 31974165)
- Aminooxyacetic Acid promotes the reaction [Glucose results in increased glycerol-3-phosphate metabolic process], in Liver, Hepatocytes, Cells, Cultured (PMID 31974165)
- Aminooxyacetic Acid promotes the reaction [[Glucose results in increased glycerol-3-phosphate metabolic process] which results in increased abundance of alpha-glycerophosphoric acid], in Liver, Hepatocytes, Cells, Cultured (PMID 31974165)
- Aminooxyacetic Acid promotes the reaction [[Glucose results in increased glycerol-3-phosphate metabolic process] which results in increased abundance of Glyceraldehyde 3-Phosphate metabolite], in Liver, Hepatocytes, Cells, Cultured (PMID 31974165)
- Aminooxyacetic Acid results in increased glycerol-3-phosphate metabolic process, in Liver, Hepatocytes, Cells, Cultured (PMID 31974165)
- [Aminooxyacetic Acid results in increased glycerol-3-phosphate metabolic process] which results in increased abundance of alpha-glycerophosphoric acid, in Liver, Hepatocytes, Cells, Cultured (PMID 31974165)
- Rotenone inhibits the reaction [Aminooxyacetic Acid promotes the reaction [[Glucose results in increased glycerol-3-phosphate metabolic process] which results in increased abundance of Glyceraldehyde 3-Phosphate metabolite]], in Liver, Hepatocytes, Cells, Cultured (PMID 31974165)
- Aminooxyacetic Acid results in increased lactate biosynthetic process from pyruvate, in Liver, Hepatocytes, Cells, Cultured (PMID 31974165)
- [GPD2 mutant form co-treated with Aminooxyacetic Acid] inhibits the reaction [Glucose results in increased monoatomic ion transport], in Islets of Langerhans, Mitochondria (PMID 10199125)
- Aminooxyacetic Acid promotes the reaction [[Glucose results in increased positive regulation of glycolytic process] which results in increased abundance of Glyceraldehyde 3-Phosphate metabolite], in Liver, Hepatocytes, Cells, Cultured (PMID 31974165)
- Rotenone inhibits the reaction [Aminooxyacetic Acid promotes the reaction [[Glucose results in increased positive regulation of glycolytic process] which results in increased abundance of Glyceraldehyde 3-Phosphate metabolite]], in Liver, Hepatocytes, Cells, Cultured (PMID 31974165)
- [GPD2 mutant form co-treated with Aminooxyacetic Acid] inhibits the reaction [Glucose results in increased regulation of mitochondrial membrane potential], in Islets of Langerhans (PMID 10199125)
